A lipid-related gene of Arabidopsis thaliana (LIPID MAPS Proteome Database).

EC Number: 3.1.1.-
Similarity: Belongs to the 'GDSL' lipolytic enzyme family. {ECO:0000305}.
Subcellular Location: Secreted {ECO:0000305}.
GO function: hydrolase activity, acting on ester bonds (IEA)
GO process: lipid catabolic process (IEA)
GO component: extracellular region (IEA)
Domains: Lipase, GDSL

Name of this entry: AT3G09930, GDSL esterase/lipase (Arabidopsis thaliana).